MNXR164062: (3R)-2'-hydroxyisoflavanone reductase

Reaction: H(+) + NADPH + a (3R)-2'-hydroxyisoflavanone = NADP(+) + a (4R)-4,2'-dihydroxyisoflavan
Mass and charge balanced.
EC numbers: 1.1.1.348 ((3R)-2'-hydroxyisoflavanone reductase)

The same reaction in each source database:
- MetaCyc RXN-18747: a (4R)-4,2'-dihydroxyisoflavan + NADP+ <= a (3R)-2'-hydroxyisoflavanone + NADPH + H+
